L-kynurenine degradation in Caenorhabditis briggsae

Class: Amino-acid degradation

Sub-pathway: L-alanine and anthranilate from L-kynurenine
Step 1 of 1: Kynureninase, gene kynu-1, UniProt A8XKT0, EC 3.7.1.3
  L-kynurenine + H2O = anthranilate + L-alanine + H(+) [RHEA:16813]
  3-hydroxy-L-kynurenine + H2O = 3-hydroxyanthranilate + L-alanine + H(+) [RHEA:25143]
  Cofactors: pyridoxal 5'-phosphate
  Location: Cytoplasm
  Evidence for the pathway: by sequence model
